# Thiamine metabolism regulatory protein THI3 (THI3, YDL080C, UniProt Q07471); also called Keto isocaproate decarboxylase KID1

Organism: Saccharomyces cerevisiae S288C
EC: 4.1.1.72
Location: Nucleus
General function: Involved in magnesium ion binding
Specific function: One of five 2-oxo acid decarboxylases (PDC1, PDC5, PDC6, ARO10, and THI3) involved in amino acid catabolism. The enzyme catalyzes the decarboxylation of amino acids, which, in a first step, have been transaminated to the corresponding 2-oxo acids (alpha-keto-acids). In a third step, the resulting aldehydes are reduced to alcohols, collectively referred to as fusel oils or alcohols. Its preferred substrates are the transaminated amino acids leucine and isoleucine, whereas valine, aromatic amino acids, and pyruvate are no substrates. In analogy to the pyruvate decarboxylases the enzyme may in a side-reaction catalyze condensation (or carboligation) reactions leading to the formation of 2-hydroxy ketone, collectively called acyloins. The enzyme is also positively regulating the thiamine metabolism by a molecular mechanism that may involve thiamine concentration sensing and signal transmission

## Reactions
Ketoleucine + hydron => 3-methylbutanal + Carbon dioxide
hydron + (S)-3-methyl-2-oxovaleric acid => 2-Methylbutanal + Carbon dioxide
Ketoleucine + hydron => Carbon dioxide + 3-methylbutanal

## Pathways
Leucine Degradation (PW002490)

## Metabolites
(S)-3-methyl-2-oxovaleric acid; Ketoleucine; 2-Methylbutanal; 3-methylbutanal; hydron; Carbon dioxide

## Gene Ontology
Function: thiamin pyrophosphate binding; catalytic activity; lyase activity; carbon-carbon lyase activity; carboxy-lyase activity; binding; ion binding; cation binding; metal ion binding; vitamin binding; magnesium ion binding

## References
PMID 9169867, PMID 1624458, PMID 9341119, PMID 9748245, PMID 10753893, PMID 12499363, PMID 12902239, PMID 14562095, PMID 14562106, PMID 18407956